Pathway figure: Schematic depiction of the molecular mechanism for the progression from HPS to chronic active disease or T-cell lymphoma in EBV-infected T cells
Paper: Epstein-Barr Virus (EBV) Latent Membrane Protein-1 Down-Regulates Tumor Necrosis Factor-α (TNF-α) Receptor-1 and Confers Resistance to TNF-α-Induced Apoptosis in T Cells . Huai-Chia Chuang, et al. Am J Pathol. 2007 May;170(5):1607-1617. PMC1854955, F7
Text mining of the figure suggests these Homo sapiens genes: TRAF5, TRAF2, TRADD, FADD

Caption: Schematic depiction of the molecular mechanism for the progression from HPS to chronic active disease or T-cell lymphoma in EBV-infected T cells. EBV LMP-1 up-regulates TNF-α via the TRAFs/NF-κB signals in one way and down-regulates TNFR1 in the other way to suppress the apoptotic signal pathway, allowing the LMP-1-expressing T cells to survive from TNF-α-induced apoptosis, whereas the bystander cells undergo apoptosis and lead to systemic cytokine injuries. This model may represent a prototype example for the pathogenesis of virus- or inflammation-associated cancer.
